Pathway: glycerol degradation via glycerol kinase pathway
Organism: Chromobacterium violaceum (strain ATCC 12472 / DSM 30191 / JCM 1249 / CCUG 213 / NBRC 12614 / NCIMB 9131 / NCTC 9757 / MK)

Class: Polyol metabolism

Sub-pathway: sn-glycerol 3-phosphate from glycerol
Step 1 of 1: Glycerol kinase, gene glpK (CV_0251), UniProt Q7P1G2, EC 2.7.1.30
  glycerol + ATP = sn-glycerol 3-phosphate + ADP + H(+) [RHEA:21644]
  Regulation: Inhibited by fructose 1,6-bisphosphate (FBP).
  Function: Key enzyme in the regulation of glycerol uptake and metabolism. Catalyzes the phosphorylation of glycerol to yield sn-glycerol 3-phosphate.
  Evidence for the pathway: by sequence model
